Biosynthetic genes responsible for polyketide extender units of RM-A
Identification of Middle Chain Fatty Acyl-CoA Ligase Responsible for the Biosynthesis of 2-Alkylmalonyl-CoAs for Polyketide Extender Unit. Takeshi Miyazawa, et al. J Biol Chem. 2015 Nov 6;290(45):26994-27011. PMC4646404, F1

Biosynthetic genes responsible for polyketide extender units of RM-A. A, polyketide natural products containing atypical extender units. Bold red type indicates carbon chains derived from atypical extender units. B, gene organization. Based on the presence of the revR, revS, and revT homologs, each gene cluster was categorized into four groups as follows: revR, revS, and revT homologs (panel I); revR and revT homologs (panel II); revT homolog with additional genes related to atypical extender unit biosynthesis (panel III); and revS homolog with putative propionyl-CoA carboxylase β-subunit homolog (panel IV). C, scheme of the possible 2-alkylmalonyl-CoA biosynthesis by RevR, RevS, and RevT. Both fatty acid degradation and de novo fatty acid biosynthetic pathway were predicted to be involved in 2-alkylmalonyl-CoA biosynthesis.
